Lipopeptide LppL precursor (lppL, PA5276)

Organism: Pseudomonas aeruginosa PAO1
Location: Unknown

Gene Ontology
Component: Gram-negative-bacterium-type cell wall